Relations of Homo sapiens PSMD2 in Comparative Toxicogenomics Database, through Pathway Commons
Pathway Commons computed the links between genes from records about chemicals. Many just mean that two genes share a chemical or a treatment in the cited papers.

PSMD2 has its expression controlled by INS [PMID 28628672]; TGFB1 [PMID 30165855].
PSMD2 has its state changed by OGA.
PSMD2 is affected by 17beta-estradiol [PMID 30165855]; 17beta-hydroxy-17-methylestra-4,9,11-trien-3-one [PMID 17152098, 17220478]; 2,3,7,8-tetrachlorodibenzodioxine [PMID 21570461, 22574217]; 3-isobutyl-1-methyl-7H-xanthine [PMID 28628672]; 4,4'-sulfonyldiphenol [PMID 28628672, 34186270]; FR900359 [PMID 37730182]; Lactic Acid [PMID 30851411]; N-benzyloxycarbonyl-L-leucyl-L-leucyl-L-leucinal [PMID 31806706]; Tanshinone I [PMID 15849732]; Vitamin E [PMID 19244175]; acrolein [PMID 32845096]; aflatoxin B1 [PMID 22100608]; aristolochic acid A [PMID 33212167]; azoxystrobin [PMID 33512557]; benzo[a]pyrene [PMID 27901495, 30157460]; cadmium atom [PMID 35301059]; caffeine [PMID 35688186]; cobalt dichloride [PMID 19320972, 19376846]; copper(II) chloride [PMID 17211630]; copper(II) sulfate [PMID 19549813]; cyclosporin A [PMID 20106945, 25562108]; dexamethasone [PMID 28628672]; elesclomol [PMID 18723479]; enzyme inhibitor [PMID 23301498]; indometacin [PMID 28628672].
PSMD2 is affected by ivermectin [PMID 32959892]; lead(0) [PMID 19921347, 28903495]; ozone [PMID 32845096]; perfluorooctanoic acid [PMID 22609092]; picoxystrobin [PMID 33512557]; quercetin [PMID 21632981]; ribonucleotide; rotenone [PMID 33512557]; sodium arsenite [PMID 29361514, 34032870]; valproic acid [PMID 21318169, 23179753].
PSMD2 is in a complex with NDRG1.